NAPEPLD, N-acyl phosphatidylethanolamine phospholipase D (Homo sapiens)
============================================================

Lipid-related gene in the LIPID MAPS Proteome Database (LMP005840). Gene ID 222236. UniProt Q6IQ20.

Synonyms: FMP30; NAPE-PLD
Alternate names: N-acyl-phosphatidylethanolamine-hydrolyzing phospholipase D; NAPE-hydrolyzing phospholipase D
Map Location: 7q22.1
EC Number: 3.1.4.54
Summary: NAPEPLD is a phospholipase D type enzyme that catalyzes the release of N-acylethanolamine (NAE) from N-acyl-phosphatidylethanolamine (NAPE) in the second step of the biosynthesis of N-acylethanolamine (Okamoto et al., 2004 [PubMed 14634025]).[supplied by OMIM, Oct 2008]
Catalytic Activity: An N-acylphosphatidylethanolamine + H(2)O = an N-acylethanolamine + a 1,2-diacylglycerol 3-phosphate.
Cofactor: Name=Zn(2+); Xref=ChEBI
Enzyme Regulation: Activity is stimulated by divalent cations.
Function: Hydrolyzes N-acyl-phosphatidylethanolamines (NAPEs) to produce N-acylethanolamines (NAEs) and phosphatidic acid. Responsible for the generation of anandamide (N- arachidonoylethanolamine), the ligand of cannabinoid and vanilloid receptors (By similarity).
Similarity: Belongs to the NAPE-PLD family.
Subcellular Location: Membrane .
Subunit: Monomer.
KEGG pathways: Retrograde endocannabinoid signaling
Reactome pathways: Biosynthesis of A2E, implicated in retinal degradation; The canonical retinoid cycle in rods (twilight vision); Visual phototransduction
GO function: N-acylphosphatidylethanolamine-specific phospholipase D activity (IEA); zinc ion binding (IEA)
GO process: phospholipid catabolic process (IEA)
GO component: extracellular vesicular exosome (IDA); photoreceptor outer segment membrane (TAS)
Domains: Beta-lactamase-like; N-acyl-phosphatidylethanolamine-hydrolysing phospholipase D